Organism: Mus musculus
Source: miRTarBase
Content: experimentally tested microRNA to target interactions; genes are those of the organism named

Weak evidence from HITS-CLIP聽, PMID 24038734 (1):
- Fut1 (fucosyltransferase 1)

microRNA: hsa-miR-3160-3p
